Compound: Drimendiol
KEGG compound C21843
Also called: Drim-7-ene-11,12-diol

## Properties
  Formula: C15H26O2
  Exact mass: 238.1933
  Mol weight: 238.37

## Reactions
  (-)-Drimenol + [Reduced NADPH---hemoprotein reductase] + Oxygen <=> Drimendiol + [Oxidized NADPH---hemoprotein reductase] + H2O (R12010, EC 1.14.14.72)

## Classification
  Lipids > PR  Prenol lipids > PR01 Isoprenoids > PR0103 C15 isoprenoids (sesquiterpenes) > PR010337 Drimane sesquiterpenoids
